LIN37: innate immunity interactions
Curated in InnateDB. Organism: Homo sapiens.

- LIN37 interacts with TEX11 (physical association). pull down, T cell, embryonic kidney cell line, PMID 16189514